Organism: Homo sapiens
Category: Metabolite Pathway / Drug Action

## Steps
1. Transport: Calcium [Endoplasmic Reticulum] => Calcium [Cytoplasm]; transporter: Inositol 1,4,5-trisphosphate receptor type 1 (ITPR1)
2. Histamine H1 receptor (Homo sapiens)_Gαq (Homo sapiens)_Guanosine diphosphate_Gβγ (Homo sapiens) (HRH1, GNAQ, GNB1, GNG2) => Histamine_Histamine H1 receptor (Homo sapiens) (HRH1) + Guanosine triphosphate_Gαq (Homo sapiens) (GNAQ) + Gβγ (GNB1, GNG2); in Cell Membrane
3. Water + phosphatidylinositol 4,5-bisphosphate => 1,2-diacyl-sn-glycerol + Inositol 1,4,5-trisphosphate; catalyst: 1-phosphatidylinositol 4,5-bisphosphate phosphodiesterase beta-1 (PLCB1); in Cell Membrane

## Regulation
[Guanosine triphosphate:Gαq] activates (+) Phospholipase C, beta 1
Histamine activates (+) [Histamine H1 receptor:Gαq:Guanosine diphosphate:Gβγ]
1,2-Diacyl-sn-glycerol activates (+) protein kinase C beta
Inositol 1,4,5-trisphosphate activates (+) Inositol 1,4,5-trisphosphate receptor type 1 (ITPR1)
protein kinase C beta activates (+) Nuclear factor NF-kappa-B p105 subunit (NFKB1)
Calcium activates (+) protein kinase C beta
Levocetirizine inhibits (-) [Histamine:Histamine H1 receptor]

## Linked pathways
Mast Cells Release Histamine via Histamine

## Proteins
Gβ (GNB1, P62873); Protein kinase C beta type (PRKCB, P05771); Inositol 1,4,5-trisphosphate receptor type 1 (ITPR1, Q14643); Guanine nucleotide-binding protein G(q) subunit alpha (GNAQ, P50148); 1-phosphatidylinositol 4,5-bisphosphate phosphodiesterase beta-1 (PLCB1, Q9NQ66); Gγ (GNG2, P59768); Nuclear factor NF-kappa-B p105 subunit (NFKB1, P19838); Histamine H1 receptor (HRH1, P35367)

## Metabolites
1,2-diacyl-sn-glycerol; Calcium; Guanosine diphosphate; Guanosine triphosphate; Histamine; Inositol 1,4,5-trisphosphate; Levocetirizine; Water; phosphatidylinositol 4,5-bisphosphate

## Description
Levocetirizine is a second-generation piperazine H1-antihistamine. It has also been labeled as a third-generation antihistamine because it is developed from a second-generation antihistamine (cetirizine). H1-antihistamines interfere with the agonist action of histamine at the H1 receptor and are administered to attenuate inflammatory process in order to treat conditions such as allergic rhinitis, allergic conjunctivitis, and urticaria. Reducing the activity of the NF-κB immune response transcription factor through the phospholipase C and the phosphatidylinositol (PIP2) signalling pathways also decreases antigen presentation and the expression of pro-inflammatory cytokines, cell adhesion molecules, and chemotactic factors. Furthermore, lowering calcium ion concentration leads to increased mast cell stability which reduces further histamine release. First-generation antihistamines readily cross the blood-brain barrier and cause sedation and other adverse central nervous system (CNS) effects (e.g. nervousness and insomnia). Second-generation antihistamines are more selective for H1-receptors of the peripheral nervous system (PNS) and do not cross the blood-brain barrier. Consequently, these newer drugs elicit fewer adverse drug reactions.

## References
PMID 22035879, PMID 7913608, PMID 2174351, PMID 28070872, PMID 11118617, PMID 10760467, PMID 9628581, PMID 27108799, PMID 3095147, PMID 16710414, PMID 10833460, PMID 17974005

Pathway: Levocetirizine H1-Antihistamine Action (SMP0059114, PW060053)